Pathway figure: Interkingdom Comparison of Threonine Metabolism for Stem Cell Maintenance in Plants and Animals
Paper: Interkingdom Comparison of Threonine Metabolism for Stem Cell Maintenance in Plants and Animals. Debee Prasad Sahoo, et al. Front Cell Dev Biol. 2021;9:672545. PMC8454773, F1
Text mining of the figure suggests these Homo sapiens genes: CBS, HEY, HLA-DRB1, MTHFR, FPGS, UCP2

Caption: Schematic representation of Thr and 1C metabolism in mammalian and heterotrophic plant cells involved in stem cell maintenance. We propose that Thr is taken up by a subpopulation of perinuclear mitochondria specialized to metabolize it to formate in mammalian ES cells. The mitochondria then release the formate to a compartment used specifically for H3K4me di- and tri-methylation via S-adenosyl methionine (SAM) 1-carbon (1C)-dependent metabolism (). When the GDC is inhibited, it is unable to complete Thr catabolism. Thus, H3K4me3 formation is suppressed, and the 2-amino acetoacetate produced from Thr is instead converted to methylglyoxal which fosters ES cell senescence (; ). Expression of enzymes in the serine synthesis pathway in TDH-deficient hES cells is up-regulated likely to circumvent the need for Thr metabolism via TDH (). This specific pathway in hES cells is shown in green in mammalian cell; a similar pathway in plant cell is not shown. In most mammalian ES cells, serine derived from glycolytic intermediates acts as a major source of 1C units (). In heterotrophic plant cells, Thr is synthesized in undifferentiated and non-photosynthetic plastids. Folates (F) and their polyglutamylated forms are accumulated in plastids, mitochondria, and the cytosol. Polyglutamylated folates [F-Glu(n)] are the preferred cofactors for 1C enzymes, and FPGS mediates the addition of Glu residues to folate derivatives. Thr synthesis and polyglutamylated folates are critical for stem cell maintenance (; ; see also ). Groups marked in red are 1C units derived from Thr, Ser, Gly, and formate, which are eventually used for H3K4me2 and H3K4me3 methylations. Abbreviations: Ac-CoA, acetyl coenzyme A; CBS, cystathionine β-synthase; CGL, cystathionine γ-lyase; CGS, cystathionine γ-synthase; FTHFS, 10-formyltetrahydrofolate synthetase; FPGS, folylpolyglutamate synthetase; GDC, Gly decarboxylase complex; GSH, glutathione; Hcy, homocysteine; Met, methionine; MAT, Met adenosyltransferase; MS, Met synthase; MTHFC, 5,10-methenyl-THF cyclohydrolase; MT, methyltransferase; MTHFD, 5,10-methylene-THF dehydrogenase; MTHFR, 5,10-methylene-THF reductase; OPHS, O-phosphohomoserine; SAH, S-adenosylhomocysteine; SAHH, S-adenosyl-homocysteine hydrolase; SAM, S-adenosylmethionine; SHMT, serine hydroxymethyltransferase; TA, Thr aldolase; TCA cycle, tricarboxylic acid cycle; TDH, Thr dehydrogenase; THF, tetrahydrofolate; TS, Thr synthase; and UCP2, uncoupling protein 2.
